Candidate Homo sapiens genes, from OCR of the figure and alias matching: NOS2, ARG1, MRC1, CSF2, CXCL16, CCL21, CCL19
Candidate Mus musculus genes, from OCR of the figure and alias matching: Nos2, Arg1, Mrc1, Csf2, Csf1, Cxcl16, Ccl19

Caption: Proposed model of how TWEAK accelerates cyst progression in ADPKD. (A) Mechanism of cyst formation and expansion in ADPKD. In ADPKD nephrons, all tubular epithelial cells contain one mutated and one unaffected copy of PKD1 or PKD2. According to the “two-hit” model of cystogenesis, a second mutation occurs in the unaffected allele in an individual tubular epithelial cell. When the level of functional PC1 or PC2 (products of PKD1 and PKD2, respectively) falls below a critical threshold, cyst formation is initiated. Once cysts are formed, multiple molecular pathways are deregulated, and cysts progressively increase in size. Advanced ADPKD is characterized by macrophage infiltration, proinflammatory chemoattractants, and inflammation-dependent renal injury. In this study, we report that TWEAK and Fn14 are upregulated in ADPKD and contribute to cyst progression. (B) TWEAK pathway. TWEAK is a trimeric cytokine that binds to the Fn14 receptor after trimerization. TWEAK and Fn14 are present in epithelial renal cells and regulate cell proliferation, inflammation, NF-κB activation, and other pathways. We report that targeting TWEAK with a neutralizing antibody reduced the expression of key ADPKD-related protein markers, such as AKT and p38 (proliferative way), Arg1 (M2 macrophage polarization), Mcp1 (M1 macrophage polarization and canonic NF-κB activation), and p65 (canonical NF-κB activation), and reduced macrophage infiltration. Our results suggest the TWEAK/Fn14 axis is a new potential therapeutic target for ADPKD.
Paper: TWEAK Signaling Pathway Blockade Slows Cyst Growth and Disease Progression in Autosomal Dominant Polycystic Kidney Disease. Adrian Cordido, et al. J Am Soc Nephrol. 2021 Aug;32(8):1913-1932. PMC8455272, F8
Pathway figure: TWEAK Signaling Pathway Blockade Slows Cyst Growth and Disease Progression in Autosomal Dominant Polycystic Kidney Disease
